# myrtenol dehydrogenase
KEGG reaction R06402

[Equation]
Myrtenol + Oxygen + Acceptor <=> Myrtenal + 2 H2O + Reduced acceptor

[Compounds]
- H2O (C00001, H2O)
- Oxygen (C00007, O2)
- Acceptor (C00028)
- Reduced acceptor (C00030)
- Myrtenol (C11938, C10H16O)
- Myrtenal (C11939, C10H14O)

[Substrate-product pairs]
- Myrtenol / Myrtenal (RC01033)

[Pathways]
- Pinene, camphor and geraniol degradation (map00907)

[Enzymes]
- (EC 1.1.-.-)

[Comment]
- unclear reaction
